Organism: Glossina morsitans morsitans (Savannah tsetse fly)

Sub-pathway: isocitrate from oxaloacetate
Step 1 of 2: Probable citrate synthase, mitochondrial, UniProt Q0QHL3, EC 2.3.3.16
  oxaloacetate + acetyl-CoA + H2O = citrate + CoA + H(+) [RHEA:16845]
  Location: Mitochondrion matrix

Pathway: tricarboxylic acid cycle (carbohydrate metabolism) in Glossina morsitans morsitans (Savannah tsetse fly).
